# ITGAV-ITGB5-CYR61 complex

Organism: Homo sapiens
Source: CORUM
Purification: affinity chromatography technology
Reference: PMID 11287419

CYR61-dependent chemotaxis is mediated through integrin alpha(v)beta5.

Subunits (3):
- CCN1 (cellular communication network factor 1): CCN family member 1
- ITGAV (integrin subunit alpha V): Integrin alpha-V
- ITGB5 (integrin subunit beta 5): Integrin beta-5

Synonyms: integrin complex
Functions: cell adhesion; fibroblast migration; cell migration
